Automatic matches of the figure's words to Homo sapiens gene names (unchecked): NEAT1, CD36, IL6, TNF, MIR638, CLOCK, BMAL1

Caption: Cell type–specific mechanisms by which nuclear enriched abundant transcript 1 (NEAT1) contributes to atherosclerotic progression. In macrophages, exposure to oxidized low-density lipoprotein (ox-LDL) upregulates NEAT1, which increases CD36 mRNA expression and enhances lipid uptake. NEAT1 activation further promotes foam cell formation, macrophage apoptosis, and the production of inflammatory mediators (IL-6, IL-1β, and TNF-α), accompanied by high levels of reactive oxygen species (ROS). In vascular smooth muscle cells, NEAT1 suppresses the Clock/Bmal1 pathway and augments apoptosis. In endothelial cells, ox-LDL, trimethylamine N-oxide (TMAO), and thyroid-stimulating hormone (TSH) increase NEAT1 expression through distinct microRNAs (miR-638 and miR-30c-5p for ox-LDL, miR-370-3p for TMAO, and miR-126 for TSH). NEAT1 subsequently inhibits MAPK signaling, leading to the downregulation of the Clock/Bmal1 axis and an increased in endothelial apoptosis. Collectively, NEAT1 integrates metabolic, inflammatory, and endocrine cues to drive pro-atherogenic responses across multiple vascular cell types
Paper: Recent advances and emerging perspectives in vascular and cardiovascular research: A 2025 update. Shinji Kishimoto, et al. Hypertens Res. 2026 Jan 9;49(3). PMC12960199, F1
Pathway figure: Cell type–specific mechanisms by which nuclear enriched abundant transcript 1 (NEAT1) contributes to atherosclerotic progression
